Reaction class: C8y-C8y:O1a+*-*+S4a:C8x+C8x-C8x+C8x
KEGG reaction class RC01845 (atom-type changes at the reaction centre, the different atoms and the matched atoms)

## Substrate-product pairs
- 2,5-Dihydroxybenzoate / 5-Sulfosalicylate
- 4-Cresol / Toluene-4-sulfonate

## Reactions
- Toluene-4-sulfonate + Oxygen <=> 4-Cresol + Sulfate (R07663)
- 5-Sulfosalicylate + Oxygen <=> 2,5-Dihydroxybenzoate + Sulfate (R07686)

## Pathways
- Toluene degradation (rn00623)
- Naphthalene degradation (rn00626)
- Metabolic pathways (rn01100)
- Microbial metabolism in diverse environments (rn01120)
